Reaction: O2 + 2,3-Dihydroxybenzaldehyde <-> 2-Hydroxy-6,7-dioxohepta-2,4-dienoate (SABIO-RK)
MetaNetX Reaction: MNXR133828